Folic Acid
Bos taurus, Comparative Toxicogenomics Database, MeSH D005492

Folic Acid results in increased expression of mRNA:
- BCL3, BOLA-DQB1, C5AR1, CD14, CD4, CSF1R, CXCL10, CXCR2, LPL, MAPK13, MYD88, PTAFR, SELPLG, TNFRSF1A, TNFSF13 (PMID 31010964)

Folic Acid results in decreased expression of mRNA:
- ALOX5, BRCA1, CCL4, CCL8, FOS, IL2RB, KIT, MAP3K8, NFKBIA (PMID 31010964)

Folic Acid affects the expression of mRNA:
- CCL5 (PMID 31010964)

Folic Acid results in increased expression of protein:
- IL17A (PMID 31010964)

Folic Acid results in decreased activity of protein:
- XDH (PMID 35395231)

Interactions in context:
- FBP protein binds to Folic Acid (PMID 17029005)
- [[Folic Acid co-treated with Vitamin B 12] affects the susceptibility to cobamamide] which affects the activity of MMUT protein (PMID 17582128)

Effects on cell and tissue processes:
- Folic Acid affects amino acid biosynthetic process, in Plasma (PMID 17582128)
- [Folic Acid affects amino acid biosynthetic process] which results in decreased abundance of Aspartic Acid, in Plasma (PMID 17582128)
- [Folic Acid affects amino acid biosynthetic process] which results in increased abundance of Glycine, in Plasma (PMID 17582128)
- [Folic Acid affects amino acid biosynthetic process] which results in increased abundance of Serine, in Plasma (PMID 17582128)
- [Folic Acid affects amino acid biosynthetic process] which results in increased abundance of Threonine, in Plasma (PMID 17582128)
- [Folic Acid co-treated with Vitamin B 12] affects amino acid biosynthetic process, in Plasma (PMID 17582128)
- [[Folic Acid co-treated with Vitamin B 12] affects amino acid biosynthetic process] which results in increased abundance of Alanine, in Plasma (PMID 17582128)
- [Folic Acid co-treated with Vitamin B 12] affects glucose metabolic process, in Plasma (PMID 17582128)
- [[Folic Acid co-treated with Vitamin B 12] affects glucose metabolic process] which results in increased abundance of Glucose, in Plasma (PMID 17582128)
- Folic Acid results in increased lactation, in Breast (PMID 17582128)
- Folic Acid affects lipid metabolic process, in Liver (PMID 17582128)
- [Folic Acid affects lipid metabolic process] which results in increased abundance of Lipids, in Liver (PMID 17582128)
- Folic Acid affects triglyceride metabolic process, in Liver (PMID 17582128)
- [Folic Acid affects triglyceride metabolic process] which results in increased abundance of Triglycerides, in Liver (PMID 17582128)
